Regulated operon: cheV
Organism: Bacillus subtilis 168
Source: DBTBS 4.1

Genes
Genes Synonyms Direction Genome position Function COG ID
cheV
+ 1473605..1474516 COG0835NT

Operon evidence: Genome analysis; upstream and downstream gene are on the opposite strand
Reference: Fredrick KL & Helmann JD (1994)

Promoters

Binding factor Regulation Location Absolute position Binding seq.(cis-element) Experimental evidence
SigD Promoter -41:+8 1473532..1473580 GCTGCCATTCACTTTTTACAAATTACGCCGATATATACAGTACAATACT Fredrick KL & Helmann JD (1994): PE DB RG, in-vitro transcription

Terminator

Terminator sequence Absolute position Position from stop codon Free energy [kcal/mol] Downstream of
AAAAACAGCCGTTGCCAGAAAGAGGCACGGCTGTTTTTATTTTAAAAG
     >>>>>>>>>>>       <<<<<<<<<<
1474524..1474551
8..35
-18.8
cheV
